Organism: Escherichia coli K-12 MG1655
EC: 5.6.2.3
Location: Cytoplasmic
General function: Transcription
Specific function: Probable helicase involved in DNA repair and perhaps also replication

## Reactions
ADP + Phosphate + 4 Hydrogen ion + Heme + Nickel(2+) + Iron chelate + Taurine + Molybdate + Magnesium + Fe3+ + Potassium + Polyamine + vitamin B12 + Sulfate + glycerol-3-phosphate + Phosphonate + D-Maltose <=> Adenosine triphosphate + 3 Hydrogen ion + Water (R00086; PMID 21988831)

## Metabolites
Adenosine triphosphate; ADP; Inorganic phosphate; Water

## Gene Ontology
Function: adenyl nucleotide binding; adenyl ribonucleotide binding; ATP binding; ATP-dependent DNA helicase activity; ATP-dependent helicase activity; ATPase activity; ATPase activity, coupled; binding; catalytic activity; DNA binding; DNA helicase activity; helicase activity; hydrolase activity; hydrolase activity, acting on acid anhydrides; hydrolase activity, acting on acid anhydrides, in phosphorus-containing anhydrides; nucleic acid binding; nucleoside binding; nucleoside-triphosphatase activity; purine nucleoside binding; pyrophosphatase activity
Process: cellular nitrogen compound metabolic process; metabolic process; nitrogen compound metabolic process; nucleobase, nucleoside, nucleotide and nucleic acid metabolic process

## References
PMID 9278503, PMID 16738553, PMID 8385320, PMID 1629168, PMID 8037924, PMID 8905232

Protein: Probable ATP-dependent helicase dinG (dinG, b0799, UniProt P27296); also called DNA-damage-inducible protein G